S-methyl-5'-thioadenosine degradation II

Organism: Homo sapiens
Source: HumanCyc (Pathway Commons 12) PWY-6756

General Background 5-methylthioadenosine (MTA) is a side product in the biosynthesis of several important compounds. An important case is polyamine synthesis, where met is consumed through the utilization of S-adenosyl-L-methionine (SAM) in a reaction that releases MTA (see the pathway polyaminsyn3-pwy). MTA is a strong inhibitor of polyamine biosynthesis and transmethylation reactions, and its concentration needs to be tightly regulated. Another example is found in the pathogen tax-287, where MTA is a by product in the synthesis of the autoinducer compounds cpd-10783 and cpd-10784 (see pwy-6157). To ensure that the pathways that produce MTA as a byproduct are not blocked, the organism must remove this compound. The most common way of achieving it is through the methionine salvage pathway, in which MTA is recycled through a series of reactions back to AMP and met. While the methionine salvage pathway is widely conserved, its initial steps, converting MTA to cpd-444, differ among microorganisms and plants (such as the bacteria tax-573 (PMID 8694776) and tax-1423 (PMID 12022921)), protozoans (such as tax-5741 and tax-5833 (PMID 2854458)) and mammalian cells. The different routes employed by these organisms are described in the different pathways under methylthioadenosine-degradation. About This Pathway Higher eukaryotes possess the enzyme cplx-1163 (EC 2.4.2.28), which converts 5-methylthioadenosine into cpd-444 in a single step. The enzyme draws special interest since it has been shown that all normal tissues (and cell lines established from normal tissues) show clearly detectable MTAPase activity, while a large number of cell lines derived from malignancies and primary tumors completely lacks the phosphorylase activity (PMID 6785752). This may make it possible to administer drug therapies that would only affect tumor cells (PMID 8687427).
References, PMID: 8687427

Steps:

Step 1: S-methyl-5'-thioadenosine + phosphate → S-methyl-5-thio-alpha-D-ribose 1-phosphate + adenine
Reaction: S-methyl-5'-thioadenosine + phosphate → S-methyl-5-thio-alpha-D-ribose 1-phosphate + adenine
Takes place in: cytosol
Catalysed by: MTAP; inhibited by 5'-chloroformycin; inhibited by 5'-methylthiotubercidin (EC 2.4.2.28)
Where:
  S-methyl-5'-thioadenosine = 5'-S-methyl-5'-thioadenosine
  MTAP (as a complex) = complex of 3 MTAP
References, PMID: 8687427

Members (1): MTAP